Pathway: malonyl-CoA biosynthesis
Organism: Saccharophagus degradans (strain 2-40 / ATCC 43961 / DSM 17024)

Class: Lipid metabolism

Sub-pathway: malonyl-CoA from acetyl-CoA
Step 1 of 1: Acetyl-coenzyme A carboxylase carboxyl transferase subunit alpha, gene accA (Sde_1107), UniProt Q21LR0, EC 2.1.3.15
  N(6)-carboxybiotinyl-L-lysyl-[protein] + acetyl-CoA = N(6)-biotinyl-L-lysyl-[protein] + malonyl-CoA [RHEA:54728]
  Location: Cytoplasm
  Evidence for the pathway: by sequence model
